# HSPA1A
Organism: Homo sapiens
Identifier: P0DMV8
Protein name: Heat shock 70 kDa protein 1A

Regulation collected from pathway and interaction resources:
BAG1 (BAG family molecular chaperone regulator 1) inhibits HSPA1A [HPRD, IntAct, Lit-BM-17, Wang; PMID 11101523, 11741305, 9305631, 11231577, 19229298]
CHUK (Inhibitor of nuclear factor kappa-B kinase subunit alpha) acts on HSPA1A [InnateDB, PhosphoPoint, SPIKE; PMID 16840786, 14743216, 17145710]
HSPBP1 (Hsp70-binding protein 1) inhibits HSPA1A [HINT, HPRD, InnateDB, Wang; PMID 15694338, 9830037, 21247889]
IKBKB (Inhibitor of nuclear factor kappa-B kinase subunit beta) acts on HSPA1A [InnateDB, PhosphoPoint, SPIKE; PMID 16840786, 14743216, 17145710]
TP53 (Cellular tumor antigen p53) inhibits HSPA1A [HPRD, MPPI, SPIKE, Wang; PMID 7811761, 8729618, 16713569]
ABL1 (Tyrosine-protein kinase ABL1) activates HSPA1A [SPIKE; PMID 17892306, 20841568]
AKT1 (RAC-alpha serine/threonine-protein kinase) acts on HSPA1A [PhosphoSite; PMID 24623308, 30485823]
BAG5 (BAG family molecular chaperone regulator 5) inhibits HSPA1A [DIP, HINT, SIGNOR; PMID 20223214, 15603737]
EIF2AK2 (Interferon-induced, double-stranded RNA-activated protein kinase) acts on HSPA1A [HPRD, PhosphoPoint, SPIKE; PMID 12397061, 16713569]
IKBKE (Inhibitor of nuclear factor kappa-B kinase subunit epsilon) acts on HSPA1A [PhosphoPoint, SPIKE; PMID 14743216, 17145710]
MAP3K1 (Mitogen-activated protein kinase kinase kinase 1) acts on HSPA1A [PhosphoPoint, SPIKE; PMID 14743216, 17145710]
MAP3K14 (Mitogen-activated protein kinase kinase kinase 14) acts on HSPA1A [PhosphoPoint, SPIKE; PMID 14743216, 17145710]
MAP3K3 (Mitogen-activated protein kinase kinase kinase 3) acts on HSPA1A [PhosphoPoint, SPIKE; PMID 14743216, 17145710]
MAP3K5 (Mitogen-activated protein kinase kinase kinase 5) acts on HSPA1A [HPRD, PhosphoPoint, SPIKE; PMID 12391142, 16713569]
MAP3K7 (Mitogen-activated protein kinase kinase kinase 7) acts on HSPA1A [PhosphoPoint, SPIKE; PMID 14743216, 17145710]
NEK6 (Serine/threonine-protein kinase Nek6) activates HSPA1A [PhosphoSite, SIGNOR, iPTMnet; PMID 25940345, 30108182]
RIPK1 (Receptor-interacting serine/threonine-protein kinase 1) acts on HSPA1A [PhosphoPoint, SPIKE; PMID 14743216, 17145710]
RIPK2 (Receptor-interacting serine/threonine-protein kinase 2) acts on HSPA1A [PhosphoPoint, SPIKE; PMID 14743216, 17145710]
RIPK3 (Receptor-interacting serine/threonine-protein kinase 3) acts on HSPA1A [PhosphoPoint, SPIKE; PMID 14743216, 17145710]
TBK1 (Serine/threonine-protein kinase TBK1) acts on HSPA1A [PhosphoPoint, SPIKE; PMID 14743216, 17145710]
TRIM24 (Transcription intermediary factor 1-alpha) acts on HSPA1A [HPRD, PhosphoPoint, SPIKE; PMID 12677068, 16713569]
ATR (Serine/threonine-protein kinase ATR) acts on HSPA1A [SPIKE; PMID 17478428]
CDK9 (Cyclin-dependent kinase 9) acts on HSPA1A [BioGRID, HPRD, PhosphoPoint; PMID 10617616]
MAP3K8 (Mitogen-activated protein kinase kinase kinase 8) acts on HSPA1A [PhosphoPoint, SPIKE; PMID 17145710]
MOS (Proto-oncogene serine/threonine-protein kinase mos) acts on HSPA1A [HPRD, PhosphoPoint; PMID 10376524]
PRKCA (Protein kinase C alpha type) acts on HSPA1A [HPRD, PhosphoPoint; PMID 12080070]
TOMM70 (Mitochondrial import receptor subunit TOM70) activates HSPA1A [HPRD, SIGNOR; PMID 12526792]
TTC1 (Tetratricopeptide repeat protein 1) activates HSPA1A [HPRD, Wang; PMID 14503850]
Signalling regulators without a cited paper, each activates HSPA1A: CEBPZ, FOXM1, GRP, MYBL2 [Wang]
Signalling regulators without a cited paper, each acts on HSPA1A: CSNK1A1, CSNK2A1, GSK3B, PLK1 [PhosphoSite]; EIF2AK1 [PhosphoPoint]; PRKACA [PhosphoSite, iPTMnet]
Signalling regulators without a cited paper, each inhibits HSPA1A: DUSP1 [Wang]
HSF1 (Heat shock factor protein 1) induces transcription of HSPA1A [DoRothEA-A, ENCODE-proximal, ExTRI, HOCOMOCO, KEGG, NTNU.Curated, PAZAR, Pavlidis2021, TRRUST, DoRothEA confidence A; PMID 1508207, 16012946, 16460681, 1717345, 17897941, 20692357, 21932106, 22797943, 23212905, 23874968, 24041570, 2674689, 9011567, 9699716]
SP1 (Transcription factor Sp1) induces transcription of HSPA1A [DoRothEA-A, PAZAR, TFactS, TRRD, DoRothEA confidence A; PMID 1508207, 1717345, 2674689]
CREB1 (Cyclic AMP-responsive element-binding protein 1) induces transcription of HSPA1A [ExTRI, NTNU.Curated, Pavlidis2021; PMID 24041570]
FOXA1 (Hepatocyte nuclear factor 3-alpha) induces transcription of HSPA1A [DoRothEA-A, ExTRI, HTRI, HTRIdb, NTNU.Curated, SIGNOR, TFe, TRRUST, DoRothEA confidence A; PMID 19486887]
FOXP3 (Forkhead box protein P3) regulates transcription of HSPA1A [HTRIdb; PMID 20554955]
KLF4 (Krueppel-like factor 4) induces transcription of HSPA1A [ExTRI, NTNU.Curated; PMID 18379898]
NFKB1 complex induces transcription of HSPA1A [ExTRI, Pavlidis2021; PMID 24041570]
NFKB1 (Nuclear factor NF-kappa-B p105 subunit) induces transcription of HSPA1A [Pavlidis2021; PMID 24041570]
NFKB1+NFKB2 complex induces transcription of HSPA1A [ExTRI, Pavlidis2021; PMID 24041570]
NFKB1+REL complex induces transcription of HSPA1A [ExTRI, Pavlidis2021; PMID 24041570]
NFKB1+RELA complex induces transcription of HSPA1A [ExTRI, Pavlidis2021; PMID 24041570]
NFKB1+RELB complex induces transcription of HSPA1A [ExTRI, Pavlidis2021; PMID 24041570]
NFKB2 complex induces transcription of HSPA1A [ExTRI, Pavlidis2021; PMID 24041570]
NFKB2+REL complex induces transcription of HSPA1A [ExTRI, Pavlidis2021; PMID 24041570]
NFKB2+RELA complex induces transcription of HSPA1A [ExTRI, Pavlidis2021; PMID 24041570]
NFKB2+RELB complex induces transcription of HSPA1A [ExTRI, Pavlidis2021; PMID 24041570]
NFYA (Nuclear transcription factor Y subunit alpha) induces transcription of HSPA1A [Pavlidis2021; PMID 24041570]
NFYB (Nuclear transcription factor Y subunit beta) induces transcription of HSPA1A [ENCODE-proximal, Pavlidis2021; PMID 24041570]
NFYC (Nuclear transcription factor Y subunit gamma) induces transcription of HSPA1A [Pavlidis2021; PMID 24041570]
REL complex induces transcription of HSPA1A [ExTRI, Pavlidis2021; PMID 24041570]
RELA complex induces transcription of HSPA1A [ExTRI, Pavlidis2021; PMID 24041570]
RELA (Transcription factor p65) induces transcription of HSPA1A [Pavlidis2021; PMID 24041570]
RELA+RELB complex induces transcription of HSPA1A [ExTRI, Pavlidis2021; PMID 24041570]
RELB complex induces transcription of HSPA1A [ExTRI, Pavlidis2021; PMID 24041570]
REL+RELA complex induces transcription of HSPA1A [ExTRI, Pavlidis2021; PMID 24041570]
REL+RELB complex induces transcription of HSPA1A [ExTRI, Pavlidis2021; PMID 24041570]
STAT3 (Signal transducer and activator of transcription 3) induces transcription of HSPA1A [SIGNOR; PMID 19754877]
XBP1 (X-box-binding protein 1) induces transcription of HSPA1A [TRRUST, DoRothEA confidence D; PMID 17404501]
Transcription factors without a cited paper, each regulates transcription of HSPA1A: FOS [PAZAR, RegNetwork, TRED, DoRothEA confidence A]
hsa-miR-1-3p targets the mRNA of HSPA1A [miRecords; PMID 17715156]
hsa-miR-15a-5p targets the mRNA of HSPA1A [miRecords; PMID 18362358]
hsa-miR-16 targets the mRNA of HSPA1A [miRecords; PMID 18362358]
hsa-miR-449b-5p targets the mRNA of HSPA1A [miRTarBase; PMID 32374522]
Phosphorylation at Thr66 by NEK6 [PhosphoSite, SIGNOR; PMID 30108182]
Phosphorylation at Ser418 by PRKACA [PhosphoSite]
Phosphorylation at Ser631 by PLK1 [PhosphoSite]; AKT1 [PhosphoSite]
Phosphorylation at Ser633 by PLK1 [PhosphoSite]
Phosphorylation at Thr636 by CSNK2A1 [PhosphoSite]; GSK3B [PhosphoSite]; CSNK1A1 [PhosphoSite]
Binding partners, no direction known: APEX1 [HPRD, IntAct, SPIKE; PMID 10629618, 11133992, 16713569]; APOB [HPRD, SPIKE; PMID 9252351, 16713569]; ATXN1 [HPRD, SPIKE; PMID 16713569]; BAG2 [HPRD, SPIKE; PMID 9873016, 16713569]; BAG3 [BioGRID, HPRD, HuRI, SPIKE; PMID 11527400, 10980614, 9873016, 16713569]; BAG4 [HPRD, HuRI, SPIKE; PMID 11527400, 11909948, 16713569]; BCL2 [HPRD, SPIKE; PMID 10354271, 16713569]; DNAJA3 [HPRD, SPIKE; PMID 11679576, 14993262, 16713569]; DNAJB1 [HPRD, SPIKE; PMID 10593983, 16713569, 20026329]; DNAJB11 [HPRD, SPIKE; PMID 11584023, 16713569]; EGFR [IntAct, Lit-BM-17, SPIKE; PMID 20029029, 24658140, 25241761, 15657067, 24189400, 25402006, 17145710]; FANCC [HPRD, Lit-BM-17, SPIKE; PMID 11500375, 12397061, 14499622, 16713569]; HSF1 [BioGRID, HPRD, SPIKE; PMID 9699716, 1628823, 16713569]; HSP90AA1 [HINT, Lit-BM-17; PMID 34937942, 11413142, 12093808, 12853476, 16263121, 19875381, 21360678, 24949977]; HSPA1A [HINT, HPRD; PMID 15694338, 18555782, 25544045, 30108182, 12930708]; HSPA8 [HPRD, NetPath; PMID 11741305, 9305631, 15640154, 17233114]; IKBKG [HPRD, InnateDB, SPIKE; PMID 11877453, 14743216, 16713569]; KRT7 [HPRD, SPIKE; PMID 11888936, 16713569]; MSR1 [HPRD, SPIKE; PMID 11785981, 16713569]; NFKB1 [InnateDB, SPIKE; PMID 9250404, 14743216]; NQO1 [HPRD, SPIKE; PMID 11821413, 16713569]; PEX5 [HPRD, SPIKE; PMID 11415446, 16713569]; PPP1R15A [HPRD, SPIKE; PMID 12724406, 16713569]; PTMA [HPRD, SPIKE; PMID 11310559, 16713569]; RAPGEF2 [SPIKE; PMID 20936779]; REL [InnateDB, SPIKE; PMID 9250404, 17145710]; RELA [InnateDB, SPIKE; PMID 9250404, 14743216, 17145710]; RHOA [BioGRID, HPRD; PMID 12490434]; SLC5A1 [HPRD, SPIKE; PMID 12082088, 16713569]; SNCA [IntAct, Lit-BM-17, Wang; PMID 19875982, 21985244]
Binding partners, no direction known: SOX9 [HPRD, SPIKE; PMID 11356186, 16713569]; ST13 [BioGRID, HPRD, SPIKE; PMID 8887650, 16713569]; STIP1 [HINT, HPRD; PMID 34937942, 10786835, 12161444]; STUB1 [HPRD, IntAct, Lit-BM-17, SPIKE, Wang; PMID 10330192, 15189447, 16275660, 20618441, 25036637, 16713569]; TCERG1 [HPRD, SPIKE; PMID 15456888, 16713569]; TSSK6 [HPRD, SPIKE; PMID 15870294, 17145710]; YWHAG [DOMINO, HPRD; PMID 15324660]; YWHAQ [DOMINO, HPRD; PMID 15324660]; YWHAZ [DOMINO, HPRD; PMID 15324660]

Intercellular roles and location: extracellular, intracellular, receptor, secreted, transmembrane
NetPath pathways: Androgen receptor (AR); Tumor necrosis factor (TNF) alpha